Possible Homo sapiens genes, matched automatically to the figure's text: PTEN, RAC1, SRC, PDK1

Caption: Reactive oxygen species in cells can be generated by growth factor signaling through activation of the NADPH oxidase NOX1 or through the mitochondria. These ROS then can induce cellular signaling cascades by reversible oxidation of phosphatases such as PTEN or PTP in their active site cysteins or by direct oxidation of kinases such as Src. This leads to the activation of several signaling cascades such as a Src/PKD1-dependent NF-κB activation mechanism, the MAPK (Erk1/2, p38 and JNK) signaling cascades, as well as the PI3K/Akt signaling pathway. Other mechanisms, by which ROS induce cellular signaling is through activation of redox-regulated transcription factors such as AP-1 or FOXO.
Paper: Reactive oxygen species in cancer. Geou-Yarh Liou, et al. Free Radic Res. ;44(5):10.3109/10715761003667554. PMC3880197, F2
Pathway figure: Reactive oxygen species in cancer
